PLD2 (Phospholipase D2, O14939), Homo sapiens

Lipid metabolism enzyme curated in SwissLipids (SLP:000000108). Curated reactions: 1.

1. 1,2-dihexadecanoyl-sn-glycero-3-phosphocholine + H2O => choline + H+ + 1,2-dihexadecanoyl-sn-glycero-3-phosphate (RHEA:44873)